Organism: Homo sapiens
Source: iPTMnet

Substrates (phosphorylation sites) (1):
- EIF2S1 (eukaryotic translation initiation factor 2 subunit alpha): S52 (HPRD); PMID 10542257, 1677563, 9819435

Enzyme: PRKRIR (THAP domain containing 12)
